# MBD5 mutation
KEGG variant 55777v1, Homo sapiens
Type: Loss of function
Gene: MBD5  methyl-CpG-binding domain protein 5 isoform 2

Variations:
mutations; OmimVar: 611472

Networks:
Epigenetic regulation by Polycomb complexes (nt06523)

Diseases:
Autosomal dominant intellectual developmental disorder (H00773)

References:
Le TNU and Ha TMT. MBD5-related intellectual disability in a Vietnamese child. Am J Med Genet A 185:1321-1323 (2021) doi:10.1002/ajmg.a.62077
